# Royal jelly (JP18)
KEGG drug D09754

## Properties
Source: Apis mellifera, Apis cerana fabricius
Component: (E)-10-Hydroxy-2-decenoic acid

## Efficacy
Supplement (nutrient)

## Classification
Classification of Japanese OTC drugs > Drugs for women > 51 Other drugs for women
Risk category of Japanese OTC drugs > Third-class OTC drugs > Crude drugs > Royal jelly
Crude drugs > Animals > Insects
Drugs listed in the Japanese Pharmacopoeia > Crude drugs

## Comment
Honeybee secretion

## Cross-references
PubChem: 124490494
ChEBI: 78665
